Ganglioside GD1c(NeuGc/NeuGc)(d18:0)
====================================

SwissLipids class SLM:000758461.
Synonyms: alpha-N-glycoloylneuraminosyl-(2->8)-alpha-N-glycoloylneuraminosyl-(2->3)-beta-D-galactosyl-(1->3)-N-acetyl-beta-D-galactosaminyl-(1->4)-beta-D-galactosyl-(1->4)-beta-D-glucosyl-(1<->1')-ceramide(d18:0)(2-)
Parent class: alpha-N-glycoloylneuraminosyl-(2->8)-alpha-N-glycoloylneuraminosyl-(2->3)-beta-D-galactosyl-(1->3)-N-acetyl-beta-D-galactosaminyl-(1->4)-beta-D-galactosyl-(1->4)-beta-D-glucosyl-(11')-ceramide(2-)
Formula: C67H113N4O41R
SMILES: O[C@H]1[C@H]([C@H](O[C@H]([C@@H]1O)O[C@@H]2[C@H](O[C@@H](OC[C@@H]([C@@H](CCCCCCCCCCCCCCC)O)NC(=O)*)[C@@H]([C@H]2O)O)CO)CO)O[C@H]3[C@@H]([C@H]([C@@H](O)[C@H](O3)CO)O[C@H]4[C@@H]([C@@H](O[C@]5(O[C@]([C@@H]([C@H](C5)O)NC(CO)=O)([C@@H]([C@H](O[C@]6(O[C@]([C@@H]([C@H](C6)O)NC(CO)=O)([C@@H]([C@@H](CO)O)O)[H])C(=O)[O-])CO)O)[H])C([O-])=O)[C@H]([C@H](O4)CO)O)O)NC(C)=O
ChEBI: CHEBI:142087
Lipid structures in the class: 85